Betaine biosynthesis via choline pathway in Escherichia coli O17:K52:H18 (strain UMN026 / ExPEC)

Class: Amine and polyamine biosynthesis

Regulator: HTH-type transcriptional regulator BetI, gene betI (ECUMN_0351), UniProt B7N8L5
  Function: Repressor involved in the biosynthesis of the osmoprotectant glycine betaine. It represses transcription of the choline transporter BetT and the genes of BetAB involved in the synthesis of glycine betaine (By similarity).

Sub-pathway: betaine aldehyde from choline (cytochrome c reductase route)
Step 1 of 1: Oxygen-dependent choline dehydrogenase, gene betA (ECUMN_0349), UniProt B7N8L3, EC 1.1.99.1, 1.2.1.8
  choline + A = betaine aldehyde + AH2 [RHEA:17433]
  betaine aldehyde + NAD(+) + H2O = glycine betaine + NADH + 2 H(+) [RHEA:15305]
  Cofactors: FAD
  Function: Involved in the biosynthesis of the osmoprotectant glycine betaine. Catalyzes the oxidation of choline to betaine aldehyde and betaine aldehyde to glycine betaine at the same rate.
  Evidence for the pathway: by sequence model

Sub-pathway: betaine from betaine aldehyde
Step 1 of 1: Betaine aldehyde dehydrogenase, gene betB (ECUMN_0350), UniProt B7N8L4, EC 1.2.1.8
  betaine aldehyde + NAD(+) + H2O => glycine betaine + NADH + 2 H(+) [RHEA:15305]
  Cofactors: K(+)
  Evidence for the pathway: by sequence model
